EC 1.17.3.2: xanthine oxidase (BRENDA) (part 6 of 8)
Reaction: xanthine + H2O + O2 = Urate + H2O2

Sathisha, K.R.; Khanum, S.A.; Chandra, J.N.; Ayisha, F.; Balaji, S.; Marathe, G.K.; Gopal, S.; Rangappa, K.S. Synthesis and xanthine oxidase inhibitory activity of 7-methyl-2-(phenoxymethyl)-5H-[1,3,4]thiadiazolo[3,2-a]pyrimidin-5-one derivatives (2011), Bioorg. Med. Chem., 19, 211-220.
Organisms: Bos taurus, Rattus norvegicus
Natural substrates and products: xanthine + H2O + O2 -> urate + H2O2 [Rattus norvegicus, Bos taurus]
Inhibitors (-): 2-[(2,3-dimethylphenoxy)methyl]-7-methyl-5H-[1,3,4]thiadiazolo[3,2-a]pyrimidin-5-one [Bos taurus, Rattus norvegicus]; 2-[(2,4-dimethylphenoxy)methyl]-7-methyl-5H-[1,3,4]thiadiazolo[3,2-a]pyrimidin-5-one [Bos taurus, Rattus norvegicus]; 2-[(2-bromophenoxy)methyl]-7-methyl-5H-[1,3,4]thiadiazolo[3,2-a]pyrimidin-5-one [Bos taurus, Rattus norvegicus]; 2-[(2-chlorophenoxy)methyl]-7-methyl-5H-[1,3,4]thiadiazolo[3,2-a]pyrimidin-5-one [Bos taurus, Rattus norvegicus]; 2-[(2-fluorophenoxy)methyl]-7-methyl-5H-[1,3,4]thiadiazolo[3,2-a]pyrimidin-5-one [Bos taurus, Rattus norvegicus]; 2-[(3-bromophenoxy)methyl]-7-methyl-5H-[1,3,4]thiadiazolo[3,2-a]pyrimidin-5-one [Bos taurus, Rattus norvegicus]; 2-[(3-chlorophenoxy)methyl]-7-methyl-5H-[1,3,4]thiadiazolo[3,2-a]pyrimidin-5-one [Bos taurus, Rattus norvegicus]; 2-[(3-fluorophenoxy)methyl]-7-methyl-5H-[1,3,4]thiadiazolo[3,2-a]pyrimidin-5-one [Bos taurus, Rattus norvegicus]; 2-[(4-bromophenoxy)methyl]-7-methyl-5H-[1,3,4]thiadiazolo[3,2-a]pyrimidin-5-one [Bos taurus, Rattus norvegicus]; 2-[(4-chloro-3-methylphenoxy)methyl]-7-methyl-5H-[1,3,4]thiadiazolo[3,2-a]pyrimidin-5-one [Bos taurus, Rattus norvegicus]; 2-[(4-chlorophenoxy)methyl]-7-methyl-5H-[1,3,4]thiadiazolo[3,2-a]pyrimidin-5-one [Bos taurus, Rattus norvegicus]; 2-[(4-fluorophenoxy)methyl]-7-methyl-5H-[1,3,4]thiadiazolo[3,2-a]pyrimidin-5-one [Bos taurus, Rattus norvegicus]; 2-[(4-methoxyphenoxy)methyl]-7-methyl-5H-[1,3,4]thiadiazolo[3,2-a]pyrimidin-5-one [Bos taurus, Rattus norvegicus]; 7-methyl-2-(phenoxymethyl)-5H-[1,3,4]thiadiazolo[3,2-a]pyrimidin-5-one [Bos taurus, Rattus norvegicus]; 7-methyl-2-[(2-methylphenoxy)methyl]-5H-[1,3,4]thiadiazolo[3,2-a]pyrimidin-5-one [Bos taurus, Rattus norvegicus]; 7-methyl-2-[(2-nitrophenoxy)methyl]-5H-[1,3,4]thiadiazolo[3,2-a]pyrimidin-5-one [Bos taurus, Rattus norvegicus]; 7-methyl-2-[(3-methylphenoxy)methyl]-5H-[1,3,4]thiadiazolo[3,2-a]pyrimidin-5-one [Bos taurus, Rattus norvegicus]; 7-methyl-2-[(3-nitrophenoxy)methyl]-5H-[1,3,4]thiadiazolo[3,2-a]pyrimidin-5-one [Bos taurus, Rattus norvegicus]; 7-methyl-2-[(4-methylphenoxy)methyl]-5H-[1,3,4]thiadiazolo[3,2-a]pyrimidin-5-one [Bos taurus, Rattus norvegicus]; 7-methyl-2-[(4-nitrophenoxy)methyl]-5H-[1,3,4]thiadiazolo[3,2-a]pyrimidin-5-one [Bos taurus, Rattus norvegicus]; allopurinol [Bos taurus, Rattus norvegicus]; synthesis and inhibitory activity of 7-methyl-2-(phenoxymethyl)-5H-[1,3,4]thiadiazolo[3,2-a]pyrimidin-5-one derivatives, molecular modeling and docking studies, overview [Bos taurus, Rattus norvegicus]
IC50: 0.000183 mM for 2-[(2-chlorophenoxy)methyl]-7-methyl-5H-[1,3,4]thiadiazolo[3,2-a]pyrimidin-5-one (pH 7.5, temperature not specified in the publication) [Rattus norvegicus]; 0.000269 mM for 2-[(4-methoxyphenoxy)methyl]-7-methyl-5H-[1,3,4]thiadiazolo[3,2-a]pyrimidin-5-one (pH 7.5, temperature not specified in the publication) [Bos taurus]; 0.000289 mM for 2-[(4-methoxyphenoxy)methyl]-7-methyl-5H-[1,3,4]thiadiazolo[3,2-a]pyrimidin-5-one (pH 7.5, temperature not specified in the publication) [Rattus norvegicus]; 0.000326 mM for 7-methyl-2-[(2-methylphenoxy)methyl]-5H-[1,3,4]thiadiazolo[3,2-a]pyrimidin-5-one (pH 7.5, temperature not specified in the publication) [Bos taurus]; 0.000362 mM for 7-methyl-2-[(2-methylphenoxy)methyl]-5H-[1,3,4]thiadiazolo[3,2-a]pyrimidin-5-one (pH 7.5, temperature not specified in the publication) [Rattus norvegicus]; 0.000413 mM for 2-[(2-bromophenoxy)methyl]-7-methyl-5H-[1,3,4]thiadiazolo[3,2-a]pyrimidin-5-one (pH 7.5, temperature not specified in the publication) [Rattus norvegicus]; 0.000449 mM for 2-[(4-chlorophenoxy)methyl]-7-methyl-5H-[1,3,4]thiadiazolo[3,2-a]pyrimidin-5-one (pH 7.5, temperature not specified in the publication) [Rattus norvegicus]; 0.000461 mM for 2-[(4-chlorophenoxy)methyl]-7-methyl-5H-[1,3,4]thiadiazolo[3,2-a]pyrimidin-5-one (pH 7.5, temperature not specified in the publication) [Bos taurus]; 0.000555 mM for 7-methyl-2-(phenoxymethyl)-5H-[1,3,4]thiadiazolo[3,2-a]pyrimidin-5-one (pH 7.5, temperature not specified in the publication) [Rattus norvegicus]; 0.00059 mM for 2-[(2-fluorophenoxy)methyl]-7-methyl-5H-[1,3,4]thiadiazolo[3,2-a]pyrimidin-5-one (pH 7.5, temperature not specified in the publication) [Rattus norvegicus]; 0.000603 mM for 2-[(2-bromophenoxy)methyl]-7-methyl-5H-[1,3,4]thiadiazolo[3,2-a]pyrimidin-5-one (pH 7.5, temperature not specified in the publication) [Bos taurus]; 0.000623 mM for 2-[(4-chloro-3-methylphenoxy)methyl]-7-methyl-5H-[1,3,4]thiadiazolo[3,2-a]pyrimidin-5-one (pH 7.5, temperature not specified in the publication) [Rattus norvegicus]; 0.000634 mM for 2-[(4-chloro-3-methylphenoxy)methyl]-7-methyl-5H-[1,3,4]thiadiazolo[3,2-a]pyrimidin-5-one (pH 7.5, temperature not specified in the publication) [Bos taurus]; 0.00073 mM for allopurinol (pH 7.5, temperature not specified in the publication) [Bos taurus]; 0.000753 mM for allopurinol (pH 7.5, temperature not specified in the publication) [Rattus norvegicus]; 0.00102 mM for 7-methyl-2-[(4-methylphenoxy)methyl]-5H-[1,3,4]thiadiazolo[3,2-a]pyrimidin-5-one (pH 7.5, temperature not specified in the publication) [Rattus norvegicus]; 0.00103 mM for 7-methyl-2-[(3-methylphenoxy)methyl]-5H-[1,3,4]thiadiazolo[3,2-a]pyrimidin-5-one (pH 7.5, temperature not specified in the publication) [Bos taurus]; 0.00107 mM for 7-methyl-2-[(3-methylphenoxy)methyl]-5H-[1,3,4]thiadiazolo[3,2-a]pyrimidin-5-one (pH 7.5, temperature not specified in the publication) [Rattus norvegicus]; 0.00165 mM for 2-[(2-chlorophenoxy)methyl]-7-methyl-5H-[1,3,4]thiadiazolo[3,2-a]pyrimidin-5-one (pH 7.5, temperature not specified in the publication) [Bos taurus]; 0.00176 mM for 2-[(2,4-dimethylphenoxy)methyl]-7-methyl-5H-[1,3,4]thiadiazolo[3,2-a]pyrimidin-5-one (pH 7.5, temperature not specified in the publication) [Rattus norvegicus]; 0.0018 mM for 2-[(2,4-dimethylphenoxy)methyl]-7-methyl-5H-[1,3,4]thiadiazolo[3,2-a]pyrimidin-5-one (pH 7.5, temperature not specified in the publication) [Bos taurus]; 0.00198 mM for 2-[(3-fluorophenoxy)methyl]-7-methyl-5H-[1,3,4]thiadiazolo[3,2-a]pyrimidin-5-one (pH 7.5, temperature not specified in the publication) [Rattus norvegicus]; 0.00203 mM for 7-methyl-2-[(4-nitrophenoxy)methyl]-5H-[1,3,4]thiadiazolo[3,2-a]pyrimidin-5-one (pH 7.5, temperature not specified in the publication) [Rattus norvegicus]; 0.002501 mM for 7-methyl-2-[(4-nitrophenoxy)methyl]-5H-[1,3,4]thiadiazolo[3,2-a]pyrimidin-5-one (pH 7.5, temperature not specified in the publication) [Bos taurus]; 0.00256 mM for 2-[(3-bromophenoxy)methyl]-7-methyl-5H-[1,3,4]thiadiazolo[3,2-a]pyrimidin-5-one (pH 7.5, temperature not specified in the publication) [Rattus norvegicus]
IC50: 0.00618 mM for 2-[(3-chlorophenoxy)methyl]-7-methyl-5H-[1,3,4]thiadiazolo[3,2-a]pyrimidin-5-one (pH 7.5, temperature not specified in the publication) [Rattus norvegicus]
Function: elevated level of blood uric acid, hyperuricemia, is the underlying cause of gout, development of enzyme inhibitors more efficacious, than allopurinol, to treat gout and possibly against cardiovascular diseases, overview [Rattus norvegicus, Bos taurus]
Localisation: extracellular [Bos taurus]
Source tissue: liver [Rattus norvegicus]; milk [Bos taurus]
pH optimum: 7.5 (assay at) [Rattus norvegicus, Bos taurus]

Amini, K.; Sorouraddin, M.; Rashidi, M. Activity and stability of rat liver xanthine oxidase in the presence of pyridine (2011), Can. J. Chem., 89, 1-7.
Organisms: Rattus norvegicus
Natural substrates and products: xanthine + H2O + O2 -> urate + H2O2
Inhibitors (-): Pyridine (highly reduced activity of xanthine oxidase in the presence of pyridine, overview)
KM: thermodynamics and kinetics of xanthine oxidase in the presence of pyridine, Km for xanthine is increased 4.8fold and Vmax is reduced 1.8fold at 0.5% pyridine, overview
Source tissue: liver
Thermal stability: the thermostability of xanthine oxidase in the presence of pyridine is highly increased compared to the unbound enzyme, overview

Tai, L.A.; Hwang, K.C. Regulation of xanthine oxidase activity by substrates at active sites via cooperative interactions between catalytic subunits: implication to drug pharmacokinetics (2011), Curr. Med. Chem., 18, 69-78.
Organisms: Bos taurus
Natural substrates and products: xanthine + H2O + O2 -> urate + H2O2
Substrates and products: 2-amino-4-hydroxypterin + H2O + O2 -> ? + H2O2 (substrate inhibition kinetic pattern); 6-formylpterin + H2O + O2 -> ? + H2O2; adenine + H2O + O2 -> ? + H2O2 (substrate inhibition kinetic pattern); lumazine + H2O + O2 -> ? + H2O2 (classical Michaelis-Menten hyperbolic saturation kinetic pattern); xanthine + H2O + O2 -> urate + H2O2 (substrate inhibition kinetic pattern); xanthopterin + H2O + O2 -> ? + H2O2 (substrate activation kinetic pattern)
Cofactors: FAD (the Mo(VI) ion at the active site is reduced to Mo(IV), which then transfers two electrons, via the 2Fe-2S clusters, to the FAD cofactor); the enzyme contains two 2Fe-2S clusters
Metals and ions: Fe2+ (two 2Fe-2S clusters. The Mo(VI) ion at the active site is reduced to Mo(IV), which then transfers two electrons, via the 2Fe-2S clusters, to the FAD cofactor); Mo4+ (the Mo(VI) ion at the active site is reduced to Mo(IV), which then transfers two electrons, via the 2Fe-2S clusters, to the FAD cofactor)
KM: kinetic analysis, Michaelis-Menten model, detailed overview. Binding of a 6-formylpterin at one of the two xanthine oxidase active sites slows down the turnover rate of xanthine at the adjacent active site and converts the V-[S] plot from substrate inhibition kinetic pattern to a classical Michaelis-Menten hyperbolic saturation pattern. In contrast, binding of xanthine at an active site accelerates the turnover rate of 6-formylpterin at the neighboring active site
Function: the enzyme is regulated by substrates at active sites via cooperative interactions between catalytic subunits. A substrate can regulate the activity of xanthine oxidase via binding at the active sites, or a xanthine oxidase catalytic subunit can simultaneously serve as a regulatory unit
Localisation: extracellular
Source tissue: commercial preparation; milk
Subunits: homodimer
Molecular weight: 290000 Da
pH optimum: 7.5 (assay at)
Temperature optimum: 22 °C (assay at)
Names used: XOD

Wang, S.; Yan, J.; Wang, J.; Chen, J.; Zhang, T.; Zhao, Y.; Xue, M. Synthesis of some 5-phenylisoxazole-3-carboxylic acid derivatives as potent xanthine oxidase inhibitors (2010), Eur. J. Med. Chem., 45, 2663-2670.
Organisms: Bos taurus
Inhibitors (-): 1-[3-cyano-4-(2,2-dimethylpropoxy)phenyl]-1H-pyrazole-4-carboxylic acid; 5-(3-cyano-4-isobutoxyphenyl)isoxazole-3-carboxylic acid; 5-(4-benzyloxy-3-cyanophenyl)isoxazole-3-carboxylic acid; 5-(4-benzyloxy-3-nitrophenyl)isoxazole-3-carboxylic acid; 5-(4-isobutoxy-3-nitrophenyl)isoxazole-3-carboxylic acid; 5-[3-cyano-4-(4-methylbenzyloxy)phenyl]-isoxazole-3-carboxylic acid; 5-[4-(4-chlorobenzyloxy)-3-cyanophenyl]isoxazole-3-carboxylic acid; 5-[4-(4-chlorobenzyloxy)-3-nitrophenyl]isoxazole-3-carboxylic acid; 5-[4-(4-methylbenzyloxy)-3-nitrophenyl]isoxazole-3-carboxylic acid; 5-[4-(4-tert-butylbenzyloxy)-3-cyanophenyl]isoxazole-3-carboxylic acid; 5-[4-(4-tert-butylbenzyloxy)-3-nitrophenyl]isoxazole-3-carboxylic acid; allopurinol; febuxostat; synthesis of some 5-phenylisoxazole-3-carboxylic acid derivatives as potent xanthine oxidase inhibitors, molecular modeling using 5-(3-cyano-4-isobutoxyphenyl)isoxazole-3-carboxylic acid and febuxostat, overview. No inhibition by 5-[4-(4-methylbenzyloxy)-3-nitrophenyl]isoxazole-3-carboxylic acid and 5-[3-cyano-4-(4-methylbenzyloxy)phenyl]-isoxazole-3-carboxylic acid
IC50: 0.00036 mM for 5-(3-cyano-4-isobutoxyphenyl)isoxazole-3-carboxylic acid (pH 7.5, 25°C); 0.00059 mM for 5-(4-benzyloxy-3-cyanophenyl)isoxazole-3-carboxylic acid (pH 7.5, 25°C); 0.00063 mM for 5-[4-(4-chlorobenzyloxy)-3-cyanophenyl]isoxazole-3-carboxylic acid (pH 7.5, 25°C); 0.00097 mM for 5-(4-benzyloxy-3-nitrophenyl)isoxazole-3-carboxylic acid (pH 7.5, 25°C); 0.001 mM for 5-(4-isobutoxy-3-nitrophenyl)isoxazole-3-carboxylic acid (pH 7.5, 25°C); 0.00101 mM for 5-[4-(4-tert-butylbenzyloxy)-3-cyanophenyl]isoxazole-3-carboxylic acid (pH 7.5, 25°C); 0.00283 mM for 5-[4-(4-chlorobenzyloxy)-3-nitrophenyl]isoxazole-3-carboxylic acid (pH 7.5, 25°C); 0.01275 mM for 5-[4-(4-tert-butylbenzyloxy)-3-nitrophenyl]isoxazole-3-carboxylic acid (pH 7.5, 25°C)
Localisation: extracellular
Source tissue: commercial preparation; milk
pH optimum: 7.5 (assay at)
Temperature optimum: 25 °C (assay at)
Names used: XOD

Huang, J.; Wang, S.; Zhu, M.; Chen, J.; Zhu, X. Effects of genistein, apigenin, quercetin, rutin and astilbin on serum uric acid levels and xanthine oxidase activities in normal and hyperuricemic mice (2011), Food Chem. Toxicol., 49, 1943-1947.
Organisms: Mus musculus, Mus musculus BALB/c
Protein: male mice [Mus musculus, Mus musculus BALB/c]
Natural substrates and products: xanthine + H2O + O2 -> urate + H2O2 [Mus musculus, Mus musculus BALB/c]
Activators (+): apigenin (increases liver xanthine oxidase activities significantly, but has no effect on serum xanthine oxidase activities) [Mus musculus]; astilbin (significantly increases serum xanthine oxidase activities, and decreases liver xanthine oxidase activities significantly) [Mus musculus]; quercetin (significantly increases serum xanthine oxidase activities, and decreases liver xanthine oxidase activities significantly) [Mus musculus]; rutin (significantly increases serum xanthine oxidase activities) [Mus musculus]
Inhibitors (-): allopurinol (decreasesserum xanthine oxidase activity but increases liver xanthine oxidase activity significantly) [Mus musculus]; inhibition of xanthine oxidase by thiosemicarbazones, hydrazones and dithiocarbazates derived from hydroxy-substituted benzaldehydes, overview [Mus musculus]
Function: serum xanthine oxidase activity is correlated with serum uric acid levels, while no correlation is observed for liver xanthine oxidase activity. The serum uric acid levels in mice treated with the flavonoids genistein, apigenin, quercetin, rutin and astilbin are higher than control levels. No statistically significant difference in serum and liver xanthine oxidase activities between normal control mice and hyperuricemic mice [Mus musculus]
Localisation: extracellular [Mus musculus]; intracellular [Mus musculus]
Source tissue: liver [Mus musculus]; serum [Mus musculus]
pH optimum: 7.5 (assay at) [Mus musculus]
Temperature optimum: 37 °C (assay at) [Mus musculus]

Cao, H.; Pauff, J.; Hille, R. Substrate orientation and the origin of catalytic power in xanthine oxidoreductase (2011), Indian J. Chem., 50A, 355-362.
Organisms: Bos taurus
Reaction and mechanism: xanthine + H2O + O2 = urate + H2O2 reaction mechanism, detailed overview. The reaction is initiated by proton abstraction from the Mo-OH group by Glu1261, the active-site base, followed by nucleophilic attack on the carbon to be hydroxylated, and hydride transfer to the Mo-S double bond. Suitable substrate orientation, overview. Arg880 is involved in stablizing the transition state in the course of nucleophilic attack, overview
Substrates and products: role of Glu802 is facilitating the tautomerization of hypoxanthine in the course of hydroxylation by the enzyme, substrate binding structures, overview; products: (not stated); xanthine and lumazine are good substrates, while 2-hydroxy-6-methylpurine is a slow and poor substrate; products: (not stated)
Cofactors: FAD; the molybdenum center is located in a separate subunit from the Fe/S- and flavin-containing parts of the enzyme
Metals and ions: Fe2+ in a [Fe2-S2] domain; Molybdenum the molybdenum center is a pyranopterin-MoVI-OS-OH. The pyranopterin cofactor is coordinated to the metall via an enedithiolate side chain, coordination geometry, overview; the molybdenum center is located in a separate subunit from the Fe/S- and flavin-containing parts of the enzyme
Inhibitors (-): alloxanthine a mechanism-based inhibitor, binding structure, overview. Inhibition mechanism involves binding to molybdenum, overview
Function: active site structure, overview; physiological function xanthine oxidase functions not only to hydroxylate xanthine at C-8 to give uric acid, but also hypoxanthine at C-2 to give xanthine in the immediate preceding step of purine catabolism
Subunits: homodimer alpha2, with four redox-active centers in each subunit laid out in discretely folding domains, structure, overview
Molecular weight: 295000
Crystal structure: crystal structure determination and analysis of the enzyme in complex with a variety of substrates and substrate analogues, e.g. with 2-hydroxy-6-methylpurine or hypoxanthine, X-ray diffraction structure analysis at 1.8-3.1 A resolution
Names used: xanthine oxidoreductase

Shanmugam, M.; Zhang, B.; McNaughton, R.L.; Kinney, R.A.; Hille, R.; Hoffman, B.M. The structure of formaldehyde-inhibited xanthine oxidase determined by 35 GHz 2H ENDOR spectroscopy (2010), J. Am. Chem. Soc., 132, 14015-14017.
Organisms: Bos taurus
Natural substrates and products: xanthine + H2O + O2 -> urate + H2O2
Substrates and products: xanthine + H2O + O2 -> urate + H2O2 (active site structure, overview)
Metals and ions: Molybdenum (direct Mo-C bond in the active site)
Inhibitors (-): formaldehyde (determination and analysis of the structure of the formaldehyde-inhibited Mo(V) state of xanthine oxidase, overview)
Source tissue: milk

Okamoto, K.; Kawaguchi, Y.; Eger, B.; Pai, E.; Nishino, T. Crystal structures of urate bound form of xanthine oxidoreductase: Substrate orientation and structure of the key reaction intermediate (2010), J. Am. Chem. Soc., 132, 17080-17083.
Organisms: Bos taurus, Rattus norvegicus
Protein: Xdh (P22985) [Rattus norvegicus]
Reaction and mechanism: xanthine + H2O + O2 = urate + H2O2 (reaction mechanism of XOR and binding modes of the substrate xanthine, overview. The oxidative hydroxylation of purine substrates takes place at the molybdenum center. Reducing equivalents introduced there are then transferred via two [2Fe-2S] centers to the FAD cofactor where reduction of the physiological electron acceptors occurs, NAD+ in the case of the dehydrogenase form, XDH, or O2 in the oxidase form, XO, of the enzyme occur) [Bos taurus, Rattus norvegicus]
Natural substrates and products: hypoxanthine + 2 H2O + 2 O2 -> urate + 2 H2O2 [Bos taurus, Rattus norvegicus]; xanthine + H2O + O2 -> urate + H2O2 (catalytically relevant binding mode of the substrate xanthine, overview) [Bos taurus, Rattus norvegicus]
Cofactors: FAD [Bos taurus]; FAD (role of Asp428 in the FAD reactivity, overview) [Rattus norvegicus]; molybdenum cofactor (cofactor geometry, overview) [Bos taurus, Rattus norvegicus]; cofactor conformation, binding structure analysis and mechanism, overview [Bos taurus, Rattus norvegicus]
Metals and ions: Iron (two [2Fe-2S] centers) [Bos taurus, Rattus norvegicus]; Molybdenum (XOR is a molybdenum-containing enzyme. In the oxidized form of XORs, the Mo(VI) ion is in the center of a square-pyramidal geometry, coordinated by an oxo-ligand at the apical position and one hydroxo and one sulfido ligand at equatorial positions, in addition to the two vicinal sulfur ligands contributed by the pterin group, cofactor geometry, overview) [Rattus norvegicus]; Molybdenum (XOR is a molybdenum-containing enzyme. In the oxidized form of XORs, the Mo(VI) ion is in the center of a square-pyramidal geometry, coordinated by an oxo-ligand at the apical position and one hydroxo and one sulfido ligand at equatorial positions,3a in addition to the two vicinal sulfur ligands contributed by the pterin group, cofactor geometry, overview) [Bos taurus]
Function: XOR can adopt its XOR xanthine oxidoreductase form EC 1.17.3.2, and its xanthine dehydrogenase form, XDH, EC 1.17.1.4 [Rattus norvegicus]; XOR can adopt its XOR xanthone oxidoreductase form EC 1.17.3.2, and its xanthine dehydrogenase form, XDH, EC 1.17.1.4 [Bos taurus]
Localisation: extracellular [Bos taurus]
Source tissue: milk [Bos taurus]
Crystal structure: urate complexes of the reduced form of native milk enzyme reaction intermediate, X-ray diffraction structure determination and analysis at 2.1 A resolution [Bos taurus]; XOR complexed with the artificial substrate 4-[5-pyridine-4-yl-1H-[1,2,4]triazol-3-yl]pyridine-2-carbonitril, FYX-051, crystal structure analysis. Urate complexes of the purified recombinant demolybdo-form of mutant D428A, X-ray diffraction structure determination and analysis at 1.7 A resolution [Rattus norvegicus]
Cloning: expression of enzyme mutant D428A in Spodoptera frugiperda Sf9 cells via the baculovirus transfection system in mostly the demolybdo-form [Rattus norvegicus]
Names used: XOR can adopt its XOR xanthine oxidoreductase form EC 1.17.3.2, and its xanthine dehydrogenase form, XDH, EC 1.17.1.4 [Rattus norvegicus]; XOR can adopt its XOR xanthone oxidoreductase form EC 1.17.3.2, and its xanthine dehydrogenase form, XDH, EC 1.17.1.4 [Bos taurus]; xanthine oxidoreductase [Bos taurus, Rattus norvegicus]; XOR [Bos taurus, Rattus norvegicus]

Cao, H.; Pauff, J.M.; Hille, R. Substrate orientation and catalytic specificity in the action of xanthine oxidase: the sequential hydroxylation of hypoxanthine to uric acid (2010), J. Biol. Chem., 285, 28044-28053.
Organisms: Bos taurus
Protein: XDH (P80457)
Reaction and mechanism: xanthine + H2O + O2 = urate + H2O2 (reaction mechanism for xanthine oxidase, overview. Catalysis is initiated by base-assisted nucleophilic attack of the equatorial Mo-OH on the C-8 carbon of xanthine with concomitant hydride transfer from C-8 to Mo=S, which simultaneously results in reduction of Mo(VI) to Mo(IV). Reoxidation of the molybdenum center occurs by electron transfer to the other redox-active centers of the enzyme, accompanied by deprotonation of the Mo-SH bond and displacement of bound product by hydroxide from solvent to regenerate the Mo-OH group)
Natural substrates and products: xanthine + H2O + O2 -> urate + H2O2
Substrates and products: 6,8-dihydroxypurine + H2O + O2 -> ? + H2O2 (6,8-dihydroxypurine binding structure, overview); hypoxanthine + 2 H2O + 2 O2 -> urate + 2 H2O2 (hypoxanthine binding structure, overview); xanthine + H2O + O2 -> urate + H2O2 (substrate orientation and catalytic specificity, overview)
KM: steady-state and reductive half-reaction rapid kinetics at pH 7.0 and pH 8.5, overview
Localisation: extracellular
Source tissue: milk
pH optimum: 7 (assay at)
Temperature optimum: 25 °C (assay at)
Crystal structure: purified enzyme in complex with hypoxanthine or 6-mercaptopurine, mixing of 0.01 ml of 5 mg/ml protein solution with 0.005-0.006 ml of 12% polyethylene glycol 8000 solution, at pH 7.0, crystallization in the darkness at 25°C, ligand binding by soaking of crystals, X-ray diffraction structure determination and analysis at 1.8 and 2.6 A resolution, respectively

Gibbings, S.; Elkins, N.D.; Fitzgerald, H.; Tiao, J.; Weyman, M.E.; Shibao, G.; Fini, M.A.; Wright, R.M. Xanthine oxidoreductase promotes the inflammatory state of mononuclear phagocytes through effects on chemokine expression, peroxisome proliferator-activated receptor-gamma sumoylation, and HIF-1alpha (2011), J. Biol. Chem., 286, 961-975.
Organisms: Rattus norvegicus, Rattus norvegicus Sprague-Dawley
Protein: male [Rattus norvegicus, Rattus norvegicus Sprague-Dawley]
Activators (+): XOR activity is specifically increased by inflammatory mononuclear phagocyte differentiation [Rattus norvegicus]; Th-1 cytokine (increases XOR activity in inflammatory mononuclear phagocytes in vivo) [Rattus norvegicus]
Inhibitors (-): 1-[3-cyano-4-(2,2-dimethylpropoxy)phenyl]-1H-pyrazole-4-carboxylic acid [Rattus norvegicus]; allopurinol [Rattus norvegicus]; oxypurinol [Rattus norvegicus]
Function: metabolism (effects of enzyme inhibition in inflammatory macrophages, overview) [Rattus norvegicus]; xanthine oxidoreductase is implicated in many inflammatory diseases. Inhibition of XOR within the inflammatory mononuclear phagocytes, i.e. MNP, prevents neutrophil recruitment during adoptive transfer demonstrating the role of XOR in MNP-mediated neutrophil recruitment, role of XOR in the inflammatory state of MNP, overview. XOR activity is specifically increased by inflammatory mononuclear phagocyte differentiation. Inhibition of XOR reduces levels of CINC-1 secreted by inflammatory mononuclear phagocytes, and increases levels of SUMO-PPARgamma in the cell lines [Rattus norvegicus]
Source tissue: macrophage (alveolar macrophages purified from the lung by lavage, and interstitial macrophages. Inflammatory cells express high levels of XOR activity, while in resident alveolar macrophage the enzyme content is extremely low prior to cytokine insufflation) [Rattus norvegicus]; NR-8383 cell [Rattus norvegicus]
Cloning: ectopic overexpression of XOR cDNA and uric acid supplementation reducing SUMO-PPARgamma in inflammatory mononuclear phagocytes [Rattus norvegicus]
Names used: xanthine oxidoreductase [Rattus norvegicus]; XOR [Rattus norvegicus]

Berner, J.M.; Van der Westhuizen, A.J. Inhibition of xanthine oxidase activity results in the inhibition of Russian wheat aphid-induced defense enzymes (2010), J. Chem. Ecol., 36, 1375-1380.
Organisms: Triticum aestivum, Triticum aestivum Tugela DN
Protein: a cultivar resistant to Russian wheat aphid, biotype SA1, Diuraphis noxia; cv. Tugela, a cultivar sensitive to Russian wheat aphid, biotype SA1, Diuraphis noxia [Triticum aestivum, Triticum aestivum Tugela DN]
Natural substrates and products: hypoxanthine + 2 H2O + 2 O2 -> urate + 2 H2O2 [Triticum aestivum, Triticum aestivum Tugela DN]; xanthine + H2O + O2 -> urate + H2O2 [Triticum aestivum, Triticum aestivum Tugela DN]
Substrates and products: xanthine oxidase catalyzes the oxidation of hypoxanthine to xanthine to uric acid, and oxygen radicals that are formed as a by-product at both of these oxidation steps may participate in plant defense reactions [Triticum aestivum, Triticum aestivum Tugela DN]
Inhibitors (-): allopurinol (i.e. 4-hydroxypyrazolo(3,4-d)pyrimidine, a purine analogue and a competitive inhibitor) [Triticum aestivum]
Source tissue: leaf [Triticum aestivum]

Metz, S.; Thiel, W. QM/MM studies of xanthine oxidase: variations of cofactor, substrate, and active-site Glu802 (2010), J. Phys. Chem. B, 114, 1506-1517.
Organisms: Bos taurus
Reaction and mechanism: xanthine + H2O + O2 = urate + H2O2 (favored mechanism for the reaction with xanthine, overview)
Natural substrates and products: xanthine + H2O + O2 -> urate + H2O2
Substrates and products: 2-oxo-6-methylpurine + H2O + O2 -> ? + H2O2 (low activity); quantum mechanical/molecular mechanical study of the reductive half-reaction of wild-type xanthine oxidase, overview; xanthine + H2O + O2 -> urate + H2O2 (effects of variations in the cofactor, the substrate, and the active site residue Glu802 on the reaction mechanism, overview)
Cofactors: molybdenum cofactor ([Mo(S2C2H2)(dO) (ORunfixed)(sSH)]2- moiety)
Metals and ions: Fe2+ (Fe2S2 cluster); Molybdenum (molybdopterin cofactor)
KM: 0.0552 mM for xanthine (pH not specified in the publication, temperature not specified in the publication, mutant E802Q); 0.0644 mM for xanthine (pH not specified in the publication, temperature not specified in the publication, wild-type enzyme)
kcat: 1.16 s-1 for xanthine (pH not specified in the publication, temperature not specified in the publication, mutant E802Q); 108 s-1 for xanthine (pH not specified in the publication, temperature not specified in the publication, wild-type enzyme)
Source tissue: milk
Variants: E1261X (mutation of Glu1261 leads to a complete loss of activity); E802Q (site-directed mutagenesis, altered kinetics of the mutant enzyme compared to the wild-type enzyme)

Bytyqi-Damoni, A.; Genc, H.; Zengin, M.; Beyaztas, S.; Gencer, N.; Arslan, O. In vitro effect of novel beta-lactam compounds on xanthine oxidase enzyme activity (2012), Artif. Cells Blood Substit. Immobil. Biotechnol., 40, 369-377.
Organisms: Bos taurus
Substrates and products: xanthine + H2O + O2 -> uric acid + H2O2
Inhibitors (-): 1-(9-ethyl-9H-carbazol-3-yl)-3,4-diphenylazetidin-2-one; 1-(9-ethyl-9H-carbazol-3-yl)-3-phenyl-4-m-totylazetidin-2-one; 1-(9-ethyl-9H-carbazol-3-yl)-3-phenyl-4-p-tolylazetidin-2-one; 1-(9-ethyl-9H-carbazol-3-yl)-4-(2-nitrophenyl)-3-phenylazetidin-2-one; 1-(9-ethyl-9H-carbazol-3-yl)-4-(3-methoxyphenyl)-3-phenylazetidin-2-one; 1-(9-ethyl-9H-carbazol-3-yl)-4-(3-nitrophenyl)-3-phenylazetidin-2-one; 1-(9-ethyl-9H-carbazol-3-yl)-4-(4-fluorophenyl)-3-phenylazetidin-2-one; 1-(9-ethyl-9H-carbazol-3-yl)-4-(4-methoxyphenyl)-3-phenylazetidin-2-one; 1-(9-ethyl-9H-carbazol-3-yl)-4-(4-nitrophenyl)-3-phenylazetidin-2-one; 4-(2-bromophenyl)-1-(9-ethyl-9H-carbazol-3-yl)-3-phenylazetidin-2-one; 4-(3-chlorophenyl)-1-(9-ethyl-9H-carbazol-3-yl)-3-phenylazetidin-2-one; 4-(4-chlorophenyl)-1-(9-ethyl-9H-carbazol-3-yl)-3-phenylazetidin-2-one
IC50: 0.0216 mM for 4-(4-chlorophenyl)-1-(9-ethyl-9H-carbazol-3-yl)-3-phenylazetidin-2-one (pH 7.6, 37°C); 0.0244 mM for 1-(9-ethyl-9H-carbazol-3-yl)-4-(3-nitrophenyl)-3-phenylazetidin-2-one (pH 7.6, 37°C); 0.03037 mM for 1-(9-ethyl-9H-carbazol-3-yl)-4-(2-nitrophenyl)-3-phenylazetidin-2-one (pH 7.6, 37°C); 0.0316 mM for 1-(9-ethyl-9H-carbazol-3-yl)-4-(4-methoxyphenyl)-3-phenylazetidin-2-one (pH 7.6, 37°C); 0.0327 mM for 1-(9-ethyl-9H-carbazol-3-yl)-4-(4-nitrophenyl)-3-phenylazetidin-2-one (pH 7.6, 37°C); 0.03477 mM for 1-(9-ethyl-9H-carbazol-3-yl)-3,4-diphenylazetidin-2-one (pH 7.6, 37°C); 0.0367 mM for 1-(9-ethyl-9H-carbazol-3-yl)-3-phenyl-4-m-totylazetidin-2-one (pH 7.6, 37°C); 0.03808 mM for 1-(9-ethyl-9H-carbazol-3-yl)-4-(3-methoxyphenyl)-3-phenylazetidin-2-one (pH 7.6, 37°C); 0.0386 mM for 4-(3-chlorophenyl)-1-(9-ethyl-9H-carbazol-3-yl)-3-phenylazetidin-2-one (pH 7.6, 37°C); 0.04124 mM for 1-(9-ethyl-9H-carbazol-3-yl)-4-(4-fluorophenyl)-3-phenylazetidin-2-one (pH 7.6, 37°C); 0.04742 mM for 1-(9-ethyl-9H-carbazol-3-yl)-3-phenyl-4-p-tolylazetidin-2-one (pH 7.6, 37°C); 0.05804 mM for 4-(2-bromophenyl)-1-(9-ethyl-9H-carbazol-3-yl)-3-phenylazetidin-2-one (pH 7.6, 37°C)
pH optimum: 7.6 (assay at)
Temperature optimum: 37 °C (assay at)
Purification: ammonium sulfate precipitation and affinity chromatography
Names used: xanthine oxidase

Cao, H.; Hall, J.; Hille, R. Substrate Orientation and Specificity in Xanthine Oxidase: Crystal structures of the enzyme in complex with indole-3-acetaldehyde and guanine (2014), Biochemistry, 53, 533-541.
Organisms: Bos taurus
Source tissue: milk (enzyme isolated from)
Crystal structure: crystal structures for bovine xanthine oxidase in complex with indole-3-acetaldehyde and guanine, both at 1.6 A resolution is reported. In the case of indole-3-acetaldehyde, a modest, sterically allowed rotation juxtaposes the aldehyde group with the molybdenum center that allows hydroxylation to take place. With guanine, the substrate must rotate approximately 180° to present its 8 position to the active site molybdenum center for hydroxylation, and this rotation is sterically prohibited
Names used: xanthine oxidase

Zhang, Y.; Xin, Y.; Yang, H.; Zhang, L.; Xia, X.; Tong, Y.; Chen, Y.; Wang, W. Thermal inactivation of xanthine oxidase from Arthrobacter M3: mechanism and the corresponding thermostabilization strategy (2014), Bioprocess Biosyst. Eng., 37, 719-725.
Organisms: Arthrobacter
Temperature optimum: 37 °C (assay at)
pH stability: 7-7.5
Thermal stability: 50 °C (pH 7.5 for 0 h: 100% activity, 1 h: 50% activity, and 2 h: 25% activity, 3 h: below 10% activity. Addition of trehalose and betaine, leads to an increased half-life and the inactivation rate constant (k) is decreased)
Names used: XOD